# swainsonine biosynthesis aminotransferase SwnA
KEGG ortholog K00843
Symbol: SWNA
EC: 2.6.1.-

[Functional classification]
* KEGG Orthology (KO) > Not Included in Pathway or Brite > Unclassified: metabolism > Enzymes with EC numbers

[Cross-references]
* COG: COG1167

[References]
* Cook D et al. Swainsonine Biosynthesis Genes in Diverse Symbiotic and Pathogenic Fungi. G3 (Bethesda) 7:1791-1797 (2017) PMID:28381497
